Reaction catalysed:
- cytidine + H2O + H(+) = uridine + NH4(+)
- 2'-deoxycytidine + H2O + H(+) = 2'-deoxyuridine + NH4(+)
Rhea reactions: 2'-deoxycytidine + H2O + H(+) = 2'-deoxyuridine + NH4(+) (RHEA:13433); cytidine + H2O + H(+) = uridine + NH4(+) (RHEA:16069)
Cofactors recorded on its proteins: Zn(2+) (130)

Swiss-Prot proteins (130 in 124 organisms):
- Actinobacillus pleuropneumoniae serotype 3 (strain JL03): cdd (B0BQT2)
- Actinobacillus pleuropneumoniae serotype 5b (strain L20): cdd (A3N1Z1)
- Actinobacillus pleuropneumoniae serotype 7 (strain AP76): cdd (B3GYC3)
- Actinobacillus succinogenes (strain ATCC 55618 / DSM 22257 / CCUG 43843 / 130Z): cdd (A6VLF5)
- Aeromonas hydrophila subsp. hydrophila (strain ATCC 7966 / DSM 30187 / BCRC 13018 / CCUG 14551 / JCM 1027 / KCTC 2358 / NCIMB 9240 / NCTC 8049): cdd (A0KJH4)
- Aeromonas salmonicida (strain A449): cdd (A4SNI2)
- Aliivibrio fischeri (strain ATCC 700601 / ES114) (Vibrio fischeri): cdd (Q5E4R6)
- Aliivibrio fischeri (strain MJ11) (Vibrio fischeri): cdd (B5FEN2)
- Arabidopsis thaliana (Mouse-ear cress): CDA1 (O65896), CDA2 (O65571), CDA3 (Q9S847), CDA5 (Q9S7L8), CDA6 (Q9SU86), CDA7 (Q9SU87), CDA8 (Q9XEX4)
- Bacillus subtilis (strain 168): cdd (P19079)
- Citrobacter koseri (strain ATCC BAA-895 / CDC 4225-83 / SGSC4696): cdd (A8AE87)
- Cronobacter sakazakii (strain ATCC BAA-894) (Enterobacter sakazakii): cdd (A7MLJ4)
- Dictyostelium discoideum (Social amoeba): cda (Q54I82)
- Edwardsiella ictaluri (strain 93-146): cdd (C5BCM4)
- Enterobacter sp. (strain 638): cdd (A4WCI1)
- Erwinia tasmaniensis (strain DSM 17950 / CFBP 7177 / CIP 109463 / NCPPB 4357 / Et1/99): cdd (B2VIF3)
- Escherichia coli (strain 55989 / EAEC): cdd (B7LA09)
- Escherichia coli (strain ATCC 8739 / DSM 1576 / NBRC 3972 / NCIMB 8545 / WDCM 00012 / Crooks): cdd (B1IYC6)
- Escherichia coli (strain K12 / DH10B): cdd (B1X7N2)
- Escherichia coli (strain K12 / MC4100 / BW2952): cdd (C4ZSM3)
- Escherichia coli (strain K12): cdd (P0ABF6)
- Escherichia coli (strain SE11): cdd (B6I8J3)
- Escherichia coli (strain SMS-3-5 / SECEC): cdd (B1LKP0)
- Escherichia coli (strain UTI89 / UPEC): cdd (Q1R9T0)
- Escherichia coli O127:H6 (strain E2348/69 / EPEC): cdd (B7UFF9)
- Escherichia coli O139:H28 (strain E24377A / ETEC): cdd (A7ZNW5)
- Escherichia coli O157:H7: cdd (Q8X648)
- Escherichia coli O157:H7 (strain EC4115 / EHEC): cdd (B5YW75)
- Escherichia coli O17:K52:H18 (strain UMN026 / ExPEC): cdd (B7NCH2)
- Escherichia coli O1:K1 / APEC: cdd (A1AD04)
- Escherichia coli O45:K1 (strain S88 / ExPEC): cdd (B7MF55)
- Escherichia coli O6:H1 (strain CFT073 / ATCC 700928 / UPEC): cdd (Q8FFV3)
- Escherichia coli O6:K15:H31 (strain 536 / UPEC): cdd (Q0TFU8)
- Escherichia coli O7:K1 (strain IAI39 / ExPEC): cdd (B7NMA8)
- Escherichia coli O8 (strain IAI1): cdd (B7M4Y8)
- Escherichia coli O81 (strain ED1a): cdd (B7MXF5)
- Escherichia coli O9:H4 (strain HS): cdd (A8A204)
- Escherichia fergusonii (strain ATCC 35469 / DSM 13698 / CCUG 18766 / IAM 14443 / JCM 21226 / LMG 7866 / NBRC 102419 / NCTC 12128 / CDC 0568-73): cdd (B7LVA3)
- Haemophilus ducreyi (strain 35000HP / ATCC 700724): cdd (Q7VMJ6)
- Haemophilus influenzae (strain 86-028NP): cdd (Q4QK60)
- Haemophilus influenzae (strain ATCC 51907 / DSM 11121 / KW20 / Rd): cdd (P44325)
- Haemophilus influenzae (strain PittEE): cdd (A5UBV9)
- Haemophilus influenzae (strain PittGG): cdd (A5UEI7)
- Halalkalibacterium halodurans (strain ATCC BAA-125 / DSM 18197 / FERM 7344 / JCM 9153 / C-125) (Bacillus halodurans): cdd (Q9KD53)
- Histophilus somni (strain 129Pt) (Haemophilus somnus): cdd (Q0I4X6)
- Histophilus somni (strain 2336) (Haemophilus somnus): cdd (B0USP2)
- Homo sapiens (Human): CDA (P32320)
- Klebsiella pneumoniae subsp. pneumoniae (strain ATCC 700721 / MGH 78578): cdd (A6TBN1)
- Klebsiella variicola (strain 342) (Klebsiella pneumoniae): cdd (B5XP65)
- Mannheimia succiniciproducens (strain KCTC 0769BP / MBEL55E): cdd (Q65RG8)
- Mus musculus (Mouse): Cda (P56389)
- Mycobacterium tuberculosis (strain ATCC 25618 / H37Rv): cdd (P9WPH3)
- Mycobacterium tuberculosis (strain CDC 1551 / Oshkosh): cdd (P9WPH2)
- Mycoplasmoides genitalium (strain ATCC 33530 / DSM 19775 / NCTC 10195 / G37) (Mycoplasma genitalium): cdd (P47298)
- Mycoplasmoides pirum (Mycoplasma pirum): cdd (P47718)
- Mycoplasmoides pneumoniae (strain ATCC 29342 / M129 / Subtype 1) (Mycoplasma pneumoniae): cdd (P75051)
- Pasteurella multocida (strain Pm70): cdd (Q9CP11)
- Pectobacterium atrosepticum (strain SCRI 1043 / ATCC BAA-672) (Erwinia carotovora subsp. atroseptica): cdd (Q6D3B4)
- Pectobacterium carotovorum subsp. carotovorum (strain PC1): cdd (C6DDS7)
- Photobacterium profundum (strain SS9): cdd (Q6LRI0)
- Photorhabdus laumondii subsp. laumondii (strain DSM 15139 / CIP 105565 / TT01) (Photorhabdus luminescens subsp. laumondii): cdd (Q7N6K3)
- Proteus mirabilis (strain HI4320): cdd (B4ESY3)
- Pseudoalteromonas translucida (strain TAC 125): cdd (Q3IBX5)
- Saccharomyces cerevisiae (strain ATCC 204508 / S288c) (Baker's yeast): CDD1 (Q06549)
- Salmonella agona (strain SL483): cdd (B5EYN3)
- Salmonella arizonae (strain ATCC BAA-731 / CDC346-86 / RSK2980): cdd (A9MKS5)
- Salmonella choleraesuis (strain SC-B67): cdd (Q57MF5)
- Salmonella dublin (strain CT_02021853): cdd (B5FMZ9)
- Salmonella enteritidis PT4 (strain P125109): cdd (B5R153)
- Salmonella gallinarum (strain 287/91 / NCTC 13346): cdd (B5RC22)
- Salmonella heidelberg (strain SL476): cdd (B4TAK5)
- Salmonella newport (strain SL254): cdd (B4SY15)
- Salmonella paratyphi A (strain AKU_12601): cdd (B5BE52)
- Salmonella paratyphi A (strain ATCC 9150 / SARB42): cdd (Q5PE68)
- Salmonella paratyphi B (strain ATCC BAA-1250 / SPB7): cdd (A9N6L3)
- Salmonella paratyphi C (strain RKS4594): cdd (C0Q0V4)
- Salmonella schwarzengrund (strain CVM19633): cdd (B4TNP0)
- Salmonella typhi: cdd (Q8Z5A8)
- Salmonella typhimurium (strain LT2 / SGSC1412 / ATCC 700720): cdd (Q8ZNM0)
- Schizosaccharomyces pombe (strain 972 / ATCC 24843) (Fission yeast): pcd1 (Q09190)
- Serratia proteamaculans (strain 568): cdd (A8GC32)
- Shewanella amazonensis (strain ATCC BAA-1098 / SB2B): cdd (A1S723)
- Shewanella baltica (strain OS155 / ATCC BAA-1091): cdd (A3D392)
- Shewanella baltica (strain OS185): cdd (A6WLY5)
- Shewanella baltica (strain OS195): cdd (A9KXF0)
- Shewanella baltica (strain OS223): cdd (B8EF35)
- Shewanella frigidimarina (strain NCIMB 400): cdd (Q083S7)
- Shewanella halifaxensis (strain HAW-EB4): cdd (B0TQV3)
- Shewanella loihica (strain ATCC BAA-1088 / PV-4): cdd (A3QDC9)
- Shewanella oneidensis (strain ATCC 700550 / JCM 31522 / CIP 106686 / LMG 19005 / NCIMB 14063 / MR-1): cdd (Q8EDG1)
- Shewanella pealeana (strain ATCC 700345 / ANG-SQ1): cdd (A8H5H1)
- Shewanella piezotolerans (strain WP3 / JCM 13877): cdd (B8CR83)
- Shewanella putrefaciens (strain CN-32 / ATCC BAA-453): cdd (A4Y5R0)
- Shewanella sediminis (strain HAW-EB3): cdd (A8FWK2)
- Shewanella sp. (strain ANA-3): cdd (A0KYD1)
- Shewanella sp. (strain MR-4): cdd (Q0HHI5)
- Shewanella sp. (strain MR-7): cdd (Q0HTT9)
- Shewanella sp. (strain W3-18-1): cdd (A1RL10)
- Shewanella woodyi (strain ATCC 51908 / MS32): cdd (B1KRC5)
- Shigella boydii serotype 18 (strain CDC 3083-94 / BS512): cdd (B2TVV2)
- Shigella boydii serotype 4 (strain Sb227): cdd (Q322V3)
- Shigella dysenteriae serotype 1 (strain Sd197): cdd (Q32EM3)
- Shigella flexneri: cdd (P0ABF7)
- Shigella flexneri serotype 5b (strain 8401): cdd (Q0T2Y0)
- Shigella sonnei (strain Ss046): cdd (Q3Z062)
- Sodalis glossinidius (strain morsitans): cdd (Q2NUD2)
- Sporosarcina psychrophila (Bacillus psychrophilus): cdd (Q9S3M0)
- Vibrio atlanticus (strain LGP32) (Vibrio splendidus (strain Mel32)): cdd (B7VPF1)
- Vibrio campbellii (strain ATCC BAA-1116): cdd (A7MVH6)
- Vibrio cholerae serotype O1 (strain ATCC 39315 / El Tor Inaba N16961): cdd (Q9KSM5)
- Vibrio cholerae serotype O1 (strain ATCC 39541 / Classical Ogawa 395 / O395): cdd (A5F1V7)
- Vibrio cholerae serotype O1 (strain M66-2): cdd (C3LLS7)
- Vibrio parahaemolyticus serotype O3:K6 (strain RIMD 2210633): cdd (Q87Q52)
- Vibrio vulnificus (strain CMCP6): cdd (Q8DA31)
- Vibrio vulnificus (strain YJ016): cdd (Q7MK48)
- Yersinia pestis: cdd (Q8ZG08)
- Yersinia pestis (strain Pestoides F): cdd (A4TKN7)
- Yersinia pestis bv. Antiqua (strain Angola): cdd (A9R1B9)
- Yersinia pestis bv. Antiqua (strain Antiqua): cdd (Q1C9U7)
- Yersinia pestis bv. Antiqua (strain Nepal516): cdd (Q1CGT5)
- Yersinia pseudotuberculosis serotype I (strain IP32953): cdd (Q66C79)
- Yersinia pseudotuberculosis serotype IB (strain PB1/+): cdd (B2JZJ6)
- Yersinia pseudotuberculosis serotype O:1b (strain IP 31758): cdd (A7FJK3)
- Yersinia pseudotuberculosis serotype O:3 (strain YPIII): cdd (B1JPZ5)

This is EC 3.5.4.5, cytidine deaminase.
Other names: (deoxy)cytidine deaminase; cytidine aminohydrolase; cytosine nucleoside deaminase
Class: Hydrolases (EC 3.-.-.-) > Acting on carbon-nitrogen bonds, other than peptide bonds (EC 3.5.-.-) > In cyclic amidines (EC 3.5.4.-)
Comments:
- Catalyzes the deamination of cytidine and 2'-deoxycytidine with similar efficiencies.
- The enzyme, which is widely distributed among organisms, is involved in salvage of both exogenous and endogenous cytidine and 2'-deoxycytidine for UMP synthesis.
- Formerly EC 3.5.4.14.
